Organism: Escherichia coli K-12 MG1655
General function: regulation of transcription, DNA-templated

## Gene Ontology
Function: regulation of transcription, DNA-templated

Protein: Stationary phase-inducible protein CsiE (csiE, b2535, UniProt P54901)